Reaction: 2 (6Z,9Z,12Z,15Z,18Z,21Z)-tetracosahexaenoyl-CoA (MNXM1104667) [side 1] + 6 FADH2 (MNXM1105762) [side 2] + 6 NADPH (MNXM738702) [side 2] = 6 FAD (MNXM1364149) [side 2] + 3 R group 5 Coenzyme A homo sapiens (MNXM4800) [side 1] + 6 NADP(+) (MNXM5) [side 2]
Not balanced or not checked. Transport between compartments.
Compounds:
- (6Z,9Z,12Z,15Z,18Z,21Z)-tetracosahexaenoyl-CoA (MNXM1104667; chebi:74086), C45H66N7O17P3S, charge -4, SMILES CC/C=C\C/C=C\C/C=C\C/C=C\C/C=C\C/C=C\CCCCC(=O)SCCNC(=O)CCNC(=O)[C@H](O)C(C)(C)COP(=O)([O-])OP(=O)([O-])OC[C@H]1O[C@@H](N2C=NC3=C2N=CN=C3N)[C@H](O)[C@@H]1OP(=O)([O-])[O-]
- FADH2 (MNXM1105762; chebi:58307), C27H33N9O15P2, charge -2, SMILES CC1=CC2=C(C=C1C)N(C[C@H](O)[C@H](O)[C@H](O)COP(=O)([O-])OP(=O)([O-])OC[C@H]1O[C@@H](N3C=NC4=C3N=CN=C4N)[C@H](O)[C@@H]1O)C1=C(N2)C(=O)NC(=O)N1
- NADPH (MNXM738702; chebi:57783), C21H26N7O17P3, charge -4, SMILES NC(=O)C1=CN([C@@H]2O[C@H](COP(=O)([O-])OP(=O)([O-])OC[C@H]3O[C@@H](N4C=NC5=C4N=CN=C5N)[C@H](OP(=O)([O-])[O-])[C@@H]3O)[C@@H](O)[C@H]2O)C=CC1
- FAD (MNXM1364149; chebi:57692), C27H33N9O15P2, charge 0, SMILES CC1=CC2=C(C=C1C)N(C[C@H](O)[C@H](O)[C@H](O)COP(=O)(O)OP(=O)(O)OC[C@H]1O[C@@H](N3C=NC4=C3N=CN=C4N)[C@H](O)[C@@H]1O)C1=NC(=O)NC(=O)C1=N2
- R group 5 Coenzyme A homo sapiens (MNXM4800; biggM:R5coa_hs)
- NADP(+) (MNXM5; chebi:58349), C21H25N7O17P3, charge -3, SMILES NC(=O)C1=CC=C[N+]([C@@H]2O[C@H](COP(=O)([O-])OP(=O)([O-])OC[C@H]3O[C@@H](N4C=NC5=C4N=CN=C5N)[C@H](OP(=O)([O-])[O-])[C@@H]3O)[C@@H](O)[C@H]2O)=C1

The same reaction in each source database:
- BiGG: 3 Flavin adenine dinucleotide oxidized [mitochondrion] + 3 Nicotinamide adenine dinucleotide phosphate [mitochondrion] + 1.5 R group 5 Coenzyme A homo sapiens [cytosol] = 3 Flavin adenine dinucleotide reduced [mitochondrion] + 3 H+ [mitochondrion] + 3 Nicotinamide adenine dinucleotide phosphate - reduced [mitochondrion] + Tetracosahexaenoyl coenzyme A [cytosol]

Names: R group artificial flux

Source identifiers: BiGG ARTFR57
MetaNetX MNXR96031
